# 5-[(4-Hydroxyphenyl)methyl]-3-imino-4,4-dimethylpyrrolidin-2-one + H2O <=> 5-[(4-Hydroxyphenyl)methyl]-4,4-dimethylpyrrolidine-2,3-dione + Ammonia
KEGG reaction R12686

[Equation]
5-[(4-Hydroxyphenyl)methyl]-3-imino-4,4-dimethylpyrrolidin-2-one + H2O <=> 5-[(4-Hydroxyphenyl)methyl]-4,4-dimethylpyrrolidine-2,3-dione + Ammonia

[Compounds]
H2O (C00001, H2O)
Ammonia (C00014, NH3)
5-[(4-Hydroxyphenyl)methyl]-4,4-dimethylpyrrolidine-2,3-dione (C22331, C13H15NO3)
5-[(4-Hydroxyphenyl)methyl]-3-imino-4,4-dimethylpyrrolidin-2-one (C22332, C13H16N2O2)

[Enzymes]
pre-mycofactocin synthase (EC 1.4.3.26)

[Comment]
spontaneous
the second step of two-step reaction (see R12684, R12685+R12686)

[Cross-references]
RHEA: 65519
